Organism: Cutibacterium acnes KPA171202
EC: 6.3.4.16, 6.3.5.5
Domains: CPSase_L_D2 (PF02786), CPSase_L_D3 (PF02787), MGS (PF02142)

Pathways
Alanine, aspartate and glutamate metabolism (map00250); Biosynthesis of cofactors (map01240); L-arginine biosynthesis; Pyrimidine metabolism (map00240); UMP biosynthesis via de novo pathway

Associated metabolites
Carbamoyl

Gene Ontology
Biological process: arginine biosynthetic process; 'de novo' UMP biosynthetic process
Molecular function: metal ion binding; ATP binding; carbamoyl-phosphate synthase (glutamine-hydrolyzing) activity

References
PMID 15286373

Protein: Carbamoyl-phosphate synthase large chain (gene CARB, UniProt Q6A914, HMDBP12539); also called Carbamoyl-phosphate synthetase ammonia chain